Drug: Rhododendron leaf
KEGG drug D09484

Properties:
* Source: Rhododendron metternichii, Rhododendron brachycarpum, Rhododendron metternichii
* Component: Grayanotoxin I, Rhoadotoxin, Asebotoxin II, Ursolic acid, Rhododendrin

Classification:
* Risk category of Japanese OTC drugs > Second-class OTC drugs > Crude drugs > Hymenanthes leaf
* Crude drugs > Dicot plants: asterids > Ericaceae (heath family)

Comment:
* Ericaceae (heath family) Rhododendron metternichii, Rhododendron brachycarpum, Rhododendron metternichii leaf (dried)

Cross-references:
* PubChem: 96026164
